MNXR168503: reaction in the MetaNetX namespace

Reaction: 2 NADH + Cr(6+) + O2 = superoxide + 2 H(+) + Cr(3+) + 2 NAD(+)
Mass and charge balanced.
Compounds:
- NADH (MNXM10; chebi:57945), C21H27N7O14P2, charge -2, SMILES NC(=O)C1=CN([C@@H]2O[C@H](COP(=O)([O-])OP(=O)([O-])OC[C@H]3O[C@@H](N4C=NC5=C4N=CN=C5N)[C@H](O)[C@@H]3O)[C@@H](O)[C@H]2O)C=CC1
- Cr(6+) (MNXM16698; chebi:33007), Cr, charge 6, SMILES [Cr+6]
- O2 (MNXM735438; chebi:15379), O2, charge 0, SMILES O=O
- superoxide (MNXM1107906; chebi:18421), O2, charge -1, SMILES [O][O-]
- H(+) (MNXM1; mnx:PROTON), H, charge 1, SMILES [H+]
- Cr(3+) (MNXM46641; chebi:49544), Cr, charge 3, SMILES [Cr+3]
- NAD(+) (MNXM8; chebi:57540), C21H26N7O14P2, charge -1, SMILES NC(=O)C1=CC=C[N+]([C@@H]2O[C@H](COP(=O)([O-])OP(=O)([O-])OC[C@H]3O[C@@H](N4C=NC5=C4N=CN=C5N)[C@H](O)[C@@H]3O)[C@@H](O)[C@H]2O)=C1

The same reaction in each source database:
- Rhea 44372: Cr(6+) + 2 NADH + O2 = Cr(3+) + superoxide + 2 NAD(+) + 2 H(+)
